Possible Homo sapiens genes, matched automatically to the figure's text: TNF, FADD, CASP8, BCL2, BAX, XIAP, CASP3

Caption: (A) Master model: the molecular interactions between the main components intervening in the three pathways are described as an influence graph leading to the three cell fates: survival, non-apoptotic cell death and apoptosis. Dashed lines denote the pathway borders. (B) The corresponding reduced model.
Paper: Mathematical Modelling of Cell-Fate Decision in Response to Death Receptor Engagement. Laurence Calzone, et al. PLoS Comput Biol. 2010 Mar;6(3):e1000702. PMC2832675, F1
Pathway figure: Mathematical Modelling of Cell-Fate Decision in Response to Death Receptor Engagement
